Organism: Mus musculus
Source: PhosphoSitePlus regulatory sites

Modified sites with a known effect (1):
- S408 phosphorylation: PPPAPSKsPEEMRKL | function: molecular association, regulation; ubiquitination | process: neural plasticity; endocytosis, induced | protein binding: EPS15 (induced) | PMID 31433808

Protein: Glra1 (glycine receptor, alpha 1 subunit)
Protein type: Membrane protein, integral; Membrane protein, multi-pass; Transporter; Transporter, ion channel
UniProt: Q64018
